Endoplasmic reticulum stress
Key event 2017, AOP-Wiki

Level of organisation: Cellular
Upstream events: Increased, Intracellular Calcium overload; Accumulation of misfolded proteins
Downstream events: Unfolded Protein Response

Part of:
- PM2.5-related AOP frameworks on liver diseases (AOP 454, as key event)
- Calcium overload in dopaminergic neurons of the substantia nigra leading to parkinsonian motor deficits (AOP 464, as key event)